# Insulin like growth factor binding proteins
Organism: Homo sapiens
Source: HGNC, mainclass

Members (6):
- IGFBP1, IGFBP2, IGFBP3, IGFBP4, IGFBP5, IGFBP6